MNXR165329: reaction in the MetaNetX namespace

Reaction: 2 H(+) (MNXM1) + NADPH (MNXM738702) + tomatid-3-one (MNXM819447) = NADP(+) (MNXM5) + tomatidine (MNXM727963)
Mass and charge balanced.
Compounds:
- H(+) (MNXM1; mnx:PROTON), H, charge 1, SMILES [H+]
- NADPH (MNXM738702; chebi:57783), C21H26N7O17P3, charge -4, SMILES NC(=O)C1=CN([C@@H]2O[C@H](COP(=O)([O-])OP(=O)([O-])OC[C@H]3O[C@@H](N4C=NC5=C4N=CN=C5N)[C@H](OP(=O)([O-])[O-])[C@@H]3O)[C@@H](O)[C@H]2O)C=CC1
- tomatid-3-one (MNXM819447; metacycM:CPD-22265), C27H43NO2, charge 0, SMILES C[C@H]1CC[C@]2(NC1)O[C@H]1C[C@H]3[C@@H]4CC[C@H]5CC(=O)CC[C@]5(C)[C@H]4CC[C@]3(C)[C@H]1[C@@H]2C
- NADP(+) (MNXM5; chebi:58349), C21H25N7O17P3, charge -3, SMILES NC(=O)C1=CC=C[N+]([C@@H]2O[C@H](COP(=O)([O-])OP(=O)([O-])OC[C@H]3O[C@@H](N4C=NC5=C4N=CN=C5N)[C@H](OP(=O)([O-])[O-])[C@@H]3O)[C@@H](O)[C@H]2O)=C1
- tomatidine (MNXM727963; chebi:166999), C27H46NO2, charge 1, SMILES C[C@H]1CC[C@]2([NH2+]C1)O[C@H]1C[C@H]3[C@@H]4CC[C@H]5C[C@@H](O)CC[C@]5(C)[C@H]4CC[C@]3(C)[C@H]1[C@@H]2C

The same reaction in each source database:
- MetaCyc RXN18C3-8: tomatidine + NADP+ <=> tomatid-3-one + NADPH + H+
